(3R)-3-isopropenyl-6-oxoheptanoate:CoA ligase (AMP-forming)
KEGG reaction R06515

## Equation
(3R)-3-Isopropenyl-6-oxoheptanoate + CoA + ATP <=> (3R)-3-Isopropenyl-6-oxoheptanoyl-CoA + H2O + AMP + Diphosphate

## Compounds
* H2O (C00001, H2O)
* ATP (C00002, C10H16N5O13P3)
* CoA (C00010, C21H36N7O16P3S)
* Diphosphate (C00013, H4P2O7)
* AMP (C00020, C10H14N5O7P)
* (3R)-3-Isopropenyl-6-oxoheptanoate (C11405, C10H16O3)
* (3R)-3-Isopropenyl-6-oxoheptanoyl-CoA (C11407, C31H50N7O18P3S)

## Substrate-product pairs
* CoA / (3R)-3-Isopropenyl-6-oxoheptanoyl-CoA (RC00004)
* (3R)-3-Isopropenyl-6-oxoheptanoate / (3R)-3-Isopropenyl-6-oxoheptanoyl-CoA (RC00014)

## Pathways
* Limonene degradation (map00903)
* Microbial metabolism in diverse environments (map01120)
* Degradation of aromatic compounds (map01220)

## Enzymes
* (EC 6.2.1.-)

## Comment
* 3-isopropenyl-6-oxoheptanoyl-CoA synthetase
* see R06396
